Cholesterol degradation: steps and enzymes across species

Class: Steroid metabolism. Curated in 14 organisms.

Members:
- Cholesterol oxidase (EC 1.1.3.6, 5.3.3.1), 5 proteins: cholesterol + O2 = cholest-5-en-3-one + H2O2; cholest-5-en-3-one = cholest-4-en-3-one
- Cytochrome P450 7A1 (EC 1.14.14.26, 1.14.14.23), 5 proteins: cholesterol + reduced [NADPH--hemoprotein reductase] + O2 = 7alpha-hydroxycholesterol + oxidized [NADPH--hemoprotein reductase] + H2O + H(+); 4beta-hydroxycholesterol + reduced [NADPH--hemoprotein reductase] + O2 = 4beta,7alpha-dihydroxycholesterol + oxidized [NADPH--hemoprotein reductase] + H2O + H(+); lathosterol + reduced [NADPH--hemoprotein reductase] + O2 = 7alpha,8alpha-epoxy-5alpha-cholestan-3beta-ol + oxidized [NADPH--hemoprotein reductase] + H2O + H(+); lathosterol + reduced [NADPH--hemoprotein reductase] + O2 = 5alpha-cholestan-7-oxo-3beta-ol + oxidized [NADPH--hemoprotein reductase] + H2O + H(+); 7-dehydrocholesterol + reduced [NADPH--hemoprotein reductase] + O2 = 7-oxocholesterol + oxidized [NADPH--hemoprotein reductase] + H2O + H(+); (24S)-hydroxycholesterol + reduced [NADPH--hemoprotein reductase] + O2 = (24S)-7alpha-dihydroxycholesterol + oxidized [NADPH--hemoprotein reductase] + H2O + H(+); (24R)-hydroxycholesterol + reduced [NADPH--hemoprotein reductase] + O2 = (24R)-7alpha-dihydroxycholesterol + oxidized [NADPH--hemoprotein reductase] + H2O + H(+)
- Cholesterol ring-cleaving hydrolase IpdB subunit (EC 4.1.99.-), 4 proteins: (3E)-2-(2-carboxylatoethyl)-3-methyl-6-oxocyclohex-1-ene-1-carboxyl-CoA + H2O = 6-methyl-3,7-dioxodecanedioyl-CoA
- Sterol 26-hydroxylase, mitochondrial (EC 1.14.15.15), 4 proteins: 5beta-cholestane-3alpha,7alpha,12alpha-triol + 6 reduced [adrenodoxin] + 3 O2 + 5 H(+) = (25R)-3alpha,7alpha,12alpha-trihydroxy-5beta-cholestan-26-oate + 6 oxidized [adrenodoxin] + 4 H2O; cholestanol + 2 reduced [adrenodoxin] + O2 + 2 H(+) = (25R)-26-hydroxycholestanol + 2 oxidized [adrenodoxin] + H2O; (25R)-3beta-hydroxycholest-5-en-7-one-26-al + 2 reduced [adrenodoxin] + O2 + H(+) = (25R)-3beta-hydroxycholest-5-en-7-one-26-oate + 2 oxidized [adrenodoxin] + H2O; (25R)-3beta,26-dihydroxycholest-5-en-7-one + 2 reduced [adrenodoxin] + O2 + 2 H(+) = (25R)-3beta-hydroxycholest-5-en-7-one-26-al + 2 oxidized [adrenodoxin] + 2 H2O; 7-oxocholesterol + 2 reduced [adrenodoxin] + O2 + 2 H(+) = (25R)-3beta,26-dihydroxycholest-5-en-7-one + 2 oxidized [adrenodoxin] + H2O; calciol + 2 reduced [adrenodoxin] + O2 + 2 H(+) = calcidiol + 2 oxidized [adrenodoxin] + H2O; (25R)-5beta-cholestane-3alpha,7alpha,12alpha,26-tetrol + 2 reduced [adrenodoxin] + O2 + 2 H(+) = (25R)-3alpha,7alpha,12alpha-trihydroxy-5beta-cholestan-26-al + 2 oxidized [adrenodoxin] + 2 H2O; 2 reduced [adrenodoxin] + cholesterol + O2 + 2 H(+) = (25R)-cholest-5-ene-3beta,26-diol + 2 oxidized [adrenodoxin] + H2O; (25R)-3beta,4beta-dihydroxycholest-5-en-26-al + 2 reduced [adrenodoxin] + O2 + H(+) = (25R)-3beta,4beta-dihydroxycholest-5-en-26-oate + 2 oxidized [adrenodoxin] + H2O; (25R)-4beta,26-dihydroxycholesterol + 2 reduced [adrenodoxin] + O2 + 2 H(+) = (25R)-3beta,4beta-dihydroxycholest-5-en-26-al + 2 oxidized [adrenodoxin] + 2 H2O; 4beta-hydroxycholesterol + 2 reduced [adrenodoxin] + O2 + 2 H(+) = (25R)-4beta,26-dihydroxycholesterol + 2 oxidized [adrenodoxin] + H2O; (25R)-3beta-hydroxy-5-cholesten-26-al + 2 reduced [adrenodoxin] + O2 + H(+) = (25R)-3beta-hydroxy-5-cholestenoate + 2 oxidized [adrenodoxin] + H2O; (25R)-cholest-5-ene-3beta,26-diol + 2 reduced [adrenodoxin] + O2 + 2 H(+) = (25R)-3beta-hydroxy-5-cholesten-26-al + 2 oxidized [adrenodoxin] + 2 H2O; (25R)-3alpha,7alpha,12alpha-trihydroxy-5beta-cholestan-26-al + 2 reduced [adrenodoxin] + O2 + H(+) = (25R)-3alpha,7alpha,12alpha-trihydroxy-5beta-cholestan-26-oate + 2 oxidized [adrenodoxin] + H2O; 5beta-cholestane-3alpha,7alpha,12alpha-triol + 2 reduced [adrenodoxin] + O2 + 2 H(+) = (25R)-5beta-cholestane-3alpha,7alpha,12alpha,26-tetrol + 2 oxidized [adrenodoxin] + H2O
- Steroid C26-monooxygenase (EC 1.14.15.29), 4 proteins: cholest-4-en-3-one + 6 reduced [2Fe-2S]-[ferredoxin] + 3 O2 + 5 H(+) = (25S)-3-oxocholest-4-en-26-oate + 6 oxidized [2Fe-2S]-[ferredoxin] + 4 H2O
- Cholesterol ring-cleaving hydrolase IpdA subunit (EC 4.1.99.-), 3 proteins: (3E)-2-(2-carboxylatoethyl)-3-methyl-6-oxocyclohex-1-ene-1-carboxyl-CoA + H2O = 6-methyl-3,7-dioxodecanedioyl-CoA
- Steroid C26-monooxygenase (EC 1.14.15.28), 3 proteins: cholest-4-en-3-one + 6 reduced [2Fe-2S]-[ferredoxin] + 3 O2 + 5 H(+) = (25R)-3-oxocholest-4-en-26-oate + 6 oxidized [2Fe-2S]-[ferredoxin] + 4 H2O
- Enoyl-CoA hydratase EchA19 (EC 4.2.1.-), 2 proteins: (22E)-3-oxochola-4,22-dien-24-oyl-CoA + H2O = (22R)-hydroxy-3-oxo-chol-4-ene-24-oyl-CoA
- (7aS)-7a-methyl-1,5-dioxo-2,3,5,6,7,7a-hexahydro-1H-indene-carboxyl-CoA hydrolase (EC 4.1.99.-), 2 proteins: (7aS)-7a-methyl-1,5-dioxo-2,3,5,6,7,7a-hexahydro-1H-indene-carboxyl-CoA + H2O = (3E)-2-(2-carboxylatoethyl)-3-methyl-6-oxocyclohex-1-ene-1-carboxyl-CoA + H(+)
- (3aS,4S,5R,7aS)-5-hydroxy-7a-methyl-1-oxo-octahydro-1H-indene-4-carboxyl-CoA dehydrogenase (EC 1.3.1.-), 2 proteins: (3aS,4S,5R,7aS)-5-hydroxy-7a-methyl-1-oxo-octahydro-1H-indene-4-carboxyl-CoA + NAD(+) = (5R,7aS)-5-hydroxy-7a-methyl-1-oxo-2,3,5,6,7,7a-hexahydro-1H-indene-carboxyl-CoA + NADH + H(+)
- Acyl-CoA dehydrogenase IpdE1 (EC 1.3.99.-), 2 proteins: 3-[(3aS,4S,5R,7aS)-5-hydroxy-7a-methyl-1-oxo-octahydro-1H-inden-4-yl]propanoyl-CoA + A = (2E)-3-[(3aS,4S,5R,7aS)-5-hydroxy-7a-methyl-1-oxo-octahydro-1H-inden-4-yl]prop-2-enoyl-CoA + AH2
- Acyl-CoA dehydrogenase IpdE2 (EC 1.3.99.-), 2 proteins: 3-[(3aS,4S,5R,7aS)-5-hydroxy-7a-methyl-1-oxo-octahydro-1H-inden-4-yl]propanoyl-CoA + A = (2E)-3-[(3aS,4S,5R,7aS)-5-hydroxy-7a-methyl-1-oxo-octahydro-1H-inden-4-yl]prop-2-enoyl-CoA + AH2
- 24-hydroxycholesterol 7-alpha-hydroxylase (EC 1.14.14.26), 2 proteins: (24S)-hydroxycholesterol + reduced [NADPH--hemoprotein reductase] + O2 = (24S)-7alpha-dihydroxycholesterol + oxidized [NADPH--hemoprotein reductase] + H2O + H(+)
- Cholesterol 24-hydroxylase (EC 1.14.14.25), 2 proteins: cholesterol + reduced [NADPH--hemoprotein reductase] + O2 = (24S)-hydroxycholesterol + oxidized [NADPH--hemoprotein reductase] + H2O + H(+); cholestanol + reduced [NADPH--hemoprotein reductase] + O2 = (24S)-hydroxycholestanol + oxidized [NADPH--hemoprotein reductase] + H2O + H(+); 7-dehydrocholesterol + reduced [NADPH--hemoprotein reductase] + O2 = cholesta-5,7-dien-3beta,24S-diol + oxidized [NADPH--hemoprotein reductase] + H2O + H(+); 7-dehydrocholesterol + reduced [NADPH--hemoprotein reductase] + O2 = cholesta-5,7-dien-3beta,25-diol + oxidized [NADPH--hemoprotein reductase] + H2O + H(+); desmosterol + reduced [NADPH--hemoprotein reductase] + O2 = (24Z),26-hydroxydesmosterol + oxidized [NADPH--hemoprotein reductase] + H2O + H(+); desmosterol + reduced [NADPH--hemoprotein reductase] + O2 = (24S)-25-epoxycholesterol + oxidized [NADPH--hemoprotein reductase] + H2O + H(+); 4beta-hydroxycholesterol + reduced [NADPH--hemoprotein reductase] + O2 = 4beta,24S-dihydroxycholesterol + oxidized [NADPH--hemoprotein reductase] + H2O + H(+); (24S)-hydroxycholesterol + reduced [NADPH--hemoprotein reductase] + O2 = (24S,25R)-24,26-dihydroxycholesterol + oxidized [NADPH--hemoprotein reductase] + H2O + H(+); (24S)-hydroxycholesterol + reduced [NADPH--hemoprotein reductase] + O2 = 24S,25-dihydroxycholesterol + oxidized [NADPH--hemoprotein reductase] + H2O + H(+); 7alpha-hydroxycholesterol + reduced [NADPH--hemoprotein reductase] + O2 = (24S)-7alpha-dihydroxycholesterol + oxidized [NADPH--hemoprotein reductase] + H2O + H(+); progesterone + reduced [NADPH--hemoprotein reductase] + O2 = 17alpha-hydroxyprogesterone + oxidized [NADPH--hemoprotein reductase] + H2O + H(+); testosterone + reduced [NADPH--hemoprotein reductase] + O2 = 16beta,17beta-dihydroxyandrost-4-en-3-one + oxidized [NADPH--hemoprotein reductase] + H2O + H(+); testosterone + reduced [NADPH--hemoprotein reductase] + O2 = 2-hydroxytestosterone + oxidized [NADPH--hemoprotein reductase] + H2O + H(+); testosterone + reduced [NADPH--hemoprotein reductase] + O2 = 6beta,17beta-dihydroxyandrost-4-en-3-one + oxidized [NADPH--hemoprotein reductase] + H2O + H(+)
- Hydroxyacyl-CoA dehydrogenase ChsB1 (EC 1.1.1.-), 1 protein: (22S)-hydroxy-3-oxo-chol-4-ene-24-oyl-CoA + NAD(+) = 3,22-dioxochol-4-en-24-oyl-CoA + NADH + H(+)
- 3-oxo-4,17-pregnadiene-20-carboxyl-CoA hydratase beta subunit (EC 4.2.1.-), 1 protein: 3-oxochola-4,17-dien-22-oyl-CoA + H2O = 17-hydroxy-3-oxochol-4-en-22-oyl-CoA; (2E)-octenoyl-CoA + H2O = 3-hydroxyoctanoyl-CoA; (2E)-decenoyl-CoA + H2O = 3-hydroxydecanoyl-CoA
- 3-oxo-4,17-pregnadiene-20-carboxyl-CoA hydratase alpha subunit (EC 4.2.1.-), 1 protein: 3-oxochola-4,17-dien-22-oyl-CoA + H2O = 17-hydroxy-3-oxochol-4-en-22-oyl-CoA; (2E)-octenoyl-CoA + H2O = 3-hydroxyoctanoyl-CoA; (2E)-decenoyl-CoA + H2O = 3-hydroxydecanoyl-CoA
- Enoyl-CoA hydratase ChsH3 (EC 4.2.1.-), 1 protein: (22E)-3-oxochola-4,22-dien-24-oyl-CoA + H2O = (22S)-hydroxy-3-oxo-chol-4-ene-24-oyl-CoA
- Steroid 3-ketoacyl-CoA thiolase (EC 2.3.1.16), 1 protein: an acyl-CoA + acetyl-CoA = a 3-oxoacyl-CoA + CoA; 3-oxochol-4-en-22-oyl-CoA + acetyl-CoA = 3,22-dioxochol-4-en-24-oyl-CoA + CoA
- Steroid 3-ketoacyl-CoA thiolase FadA6 (EC 2.3.1.16), 1 protein: an acyl-CoA + acetyl-CoA = a 3-oxoacyl-CoA + CoA; 6-methyl-3,7-dioxodecanedioyl-CoA + CoA = 4-methyl-5-oxo-octanedioyl-CoA + acetyl-CoA
- Acyl-CoA dehydrogenase FadE26 (EC 1.3.99.-), 1 protein: (25S)-3-oxocholest-4-en-26-oyl-CoA + A = 3-oxo-cholest-4,24-dien-26-oyl-CoA + AH2
- Acyl-CoA dehydrogenase FadE27 (EC 1.3.99.-), 1 protein: (25S)-3-oxocholest-4-en-26-oyl-CoA + A = 3-oxo-cholest-4,24-dien-26-oyl-CoA + AH2
- Acyl-CoA dehydrogenase FadE28 (EC 1.3.99.-), 1 protein: 3-oxochol-4-en-22-oyl-CoA + A = 3-oxochola-4,17-dien-22-oyl-CoA + AH2
- Acyl-CoA dehydrogenase FadE29 (EC 1.3.99.-), 1 protein: 3-oxochol-4-en-22-oyl-CoA + A = 3-oxochola-4,17-dien-22-oyl-CoA + AH2
- Acyl-CoA dehydrogenase FadE34 (EC 1.3.99.-), 1 protein: 3-oxochol-4-en-24-oyl-CoA + A = (22E)-3-oxochola-4,22-dien-24-oyl-CoA + AH2; 3beta-hydroxy-chol-5-ene-24-oyl-CoA + A = 3beta-hydroxy-chol-5,22-dien-24-oyl-CoA + AH2
- (5R,7aS)-5-hydroxy-7a-methyl-1-oxo-2,3,5,6,7,7a-hexahydro-1H-indene-carboxyl-CoA reductase (EC 1.1.1.-), 1 protein: (5R,7aS)-5-hydroxy-7a-methyl-1-oxo-2,3,5,6,7,7a-hexahydro-1H-indene-carboxyl-CoA + NAD(+) = (7aS)-7a-methyl-1,5-dioxo-2,3,5,6,7,7a-hexahydro-1H-indene-carboxyl-CoA + NADH + H(+)
- 17-hydroxy-3-oxo-4-pregnene-20-carboxyl-CoA lyase (EC 4.1.3.-), 1 protein: 17-hydroxy-3-oxochol-4-en-22-oyl-CoA = androst-4-ene-3,17-dione + propanoyl-CoA
- 3-ketosteroid-9-alpha-monooxygenase, oxygenase component (EC 1.14.15.30), 1 protein: androsta-1,4-diene-3,17-dione + 2 reduced [2Fe-2S]-[ferredoxin] + O2 + 2 H(+) = 9alpha-hydroxyandrosta-1,4-diene-3,17-dione + 2 oxidized [2Fe-2S]-[ferredoxin] + H2O
- 3-ketosteroid-9-alpha-monooxygenase, ferredoxin reductase component (EC 1.14.15.30), 1 protein: androsta-1,4-diene-3,17-dione + 2 reduced [2Fe-2S]-[ferredoxin] + O2 + 2 H(+) = 9alpha-hydroxyandrosta-1,4-diene-3,17-dione + 2 oxidized [2Fe-2S]-[ferredoxin] + H2O
